A lipid-related gene of Drosophila melanogaster (LIPID MAPS Proteome Database).

Catalytic Activity: A very-long-chain acyl-CoA + malonyl-CoA = CoA + a very-long-chain 3-oxoacyl-CoA + CO(2).
Similarity: Belongs to the ELO family.
GO function: fatty acid elongase activity (ISS)
GO process: fatty acid elongation (ISS)
GO component: integral component of membrane (IEA)
Domains: ELO family

Name of this entry: Elo68beta, Elongase 68beta (Drosophila melanogaster).